Organism: Homo sapiens
Source: UniProt keyword, keyword

Members (13):
1. CRY1, CRY2, OPN1LW, OPN1MW, OPN1MW2, OPN1MW3, OPN1SW, OPN3, OPN4, OPN5, RGR, RHO, RRH

Category: Photoreceptor protein